ModelSEED model template for Gram-negative bacteria, version 7. Each reaction is followed by the functional roles that bring it into a model.

H2O + GTP => Formate + H+ + 7,8-Dihydroneopterin 3'-triphosphate (rxn00299; conditional)
  requires: GTP cyclohydrolase I (EC 3.5.4.16) type 1 OR GTP cyclohydrolase I (EC 3.5.4.16) type 2
H2O [cytosol] + ATP [cytosol] + Zn2+ [extracellular] => ADP [cytosol] + Phosphate [cytosol] + Zn2+ [cytosol] + H+ [cytosol] (rxn05150; conditional)
  requires: Zinc ABC transporter, ATP-binding protein ZnuC AND Zinc ABC transporter, inner membrane permease protein ZnuB AND Zinc ABC transporter, periplasmic-binding protein ZnuA AND Zinc ABC transporter, substrate-binding protein ZnuA AND Mn2+/Zn2+ ABC transporter, ATP-binding protein AND Zinc/manganese ABC transporter substrate binding protein AND zinc/manganese ABC transporter permease protein AND Zinc ABC transporter, ATP-binding protein AdcC AND Zinc ABC transporter, permease protein AdcB AND Zinc ABC transporter, permease protein ZnuB AND Zinc ABC transporter, substrate-binding lipoprotein AdcA
H+ [extracellular] + Riboflavin [extracellular] <=> H+ [cytosol] + Riboflavin [cytosol] (rxn05645; conditional)
  requires: Substrate-specific component RibU of riboflavin ECF transporter

These steps belong to the pathway Other.